HTLV-1 nucleocapsid protein
KEGG ortholog K25053
Symbol: NC

Pathways:
- Viral genome structure (map03230)
- Human T-cell leukemia virus 1 infection (map05166)

Functional classification:
- KEGG Orthology (KO) > Brite Hierarchies > Viral protein families > Viral proteins
- Viral proteins > ssRNA-RT viruses > Human T-cell leukemia virus

References:
- Hemonnot B et al. Phosphorylation of the HTLV-1 matrix L-domain-containing protein by virus-associated ERK-2 kinase. Virology 349:430-9 (2006) PMID:16635502
